A KEGG ortholog group

Functional classification
- KEGG Orthology (KO) > Not Included in Pathway or Brite > Unclassified: genetic information processing > Replication and repair

The ortholog described above: insertion element IS1 protein InsB
KEGG ortholog K07480
Symbol: insB

Genes in model organisms
- Escherichia coli K-12 MG1655: insB1, insB2, insB3, insB4, insB5, insB6, insB9
- Synechocystis sp. PCC 6803: sll0986, sll1157, slr1903, slr2096

Cross-references
- COG: COG1662
